Organism: Homo sapiens

Complexes listed under this subunit:
GYPA x2, [this subunit] x2 [PDB; PDB:8ct3, PDB:7v07, PDB:8crr, PDB:7v19, PDB:8crq, PDB:7uz3]
[this subunit] x4 [PDB; PDB:8t47, PDB:4ky9, PDB:7v0y, PDB:7ty4, PDB:7uzv, PDB:8t3r, PDB:7ty8, PDB:8t3u]

Subunit: SLC4A1